# PIAS4
Organism: Homo sapiens
Modification: phosphorylation
Protein name: E3 SUMO-protein ligase PIAS4

Substrates and sites (the sources may list a subunit or partner of the modifying enzyme):
- RPA2: Ser4 [SIGNOR; PMID 20016603]; Ser8 [SIGNOR; PMID 20016603]